Caption: Integrated cell death pathway model linking drought stress and ER stress. Model showing pathways thought to be associated with activating cell death. Dotted lines represent proposed pathways. The triangles indicate possible drought-induced senescence inhibition points. The bent arrow indicates an antagonistic relationship. The lightning bolt indicates protein degradation. The model is based on the results of from Glycine max and also incorporates information from Arabidopsis studies. The ABA attenuation loop is based on AtERD15 () which does not appear to activate NRP-B expression. The involvement of GmERD15, which contains a PAM2 domain, in the regulation of ABA signaling is yet to be demonstrated. AGB1, a heterotrimeric G protein thought to have a role in triggering the cell death signal; ATF6, activating transcription factor 6 related homologs (e.g., bZIP28 and 60); BiP, ER chaperone binding protein; Ire1p, inositol-requiring protein-1 homolog; NL, nuclear localization; NRP, N-rich proteins; PERK, protein kinase RNA-like ER kinase; SA, salicylic acid; eIF2α, eukaryotic initiation factor 2α (related references: ; ; ; ; ).
Paper: Drying without senescence in resurrection plants. Cara A. Griffiths, et al. Front Plant Sci. 2014;5:36. PMC3922084, F2
Pathway figure: Integrated cell death pathway model linking drought stress and ER stress
